iEKO11_1354: Glycolysis/Gluconeogenesis
Organism: Escherichia coli KO11FL
22 reactions and 33 genes.

1. Enolase, EC 4.2.1.11
   D-Glycerate 2-phosphate <-> H2O + Phosphoenolpyruvate  (cytosol)
   Genes: EKO11_0989

2. Pyruvate kinase, EC 2.7.1.40
   ADP + H+ + Phosphoenolpyruvate -> ATP + Pyruvate  (cytosol)
   Genes: EKO11_1915 or EKO11_2099

3. Pyruvate dehydrogenase, EC 1.8.1.4, 1.2.1.51, 1.2.4.1, 2.3.1.12
   CoA + NAD+ + Pyruvate -> Acetyl-CoA + CO2 + NADH  (cytosol)
   Genes: EKO11_3802 and EKO11_3801 and EKO11_3800

4. Phosphoenolpyruvate synthase, EC 2.7.9.2
   ATP + H2O + Pyruvate -> AMP + 2 H+ + Phosphoenolpyruvate + Phosphate  (cytosol)
   Genes: EKO11_2073

5. Glucose-1-phosphatase, EC 3.1.3.10
   D-Glucose 1-phosphate + H2O -> D-Glucose + Phosphate  (periplasm)
   Genes: EKO11_2828

6. Phosphoglycerate mutase, EC 5.4.2.1, 5.4.2.11, 5.4.2.12
   D-Glycerate 2-phosphate <-> 3-Phospho-D-glycerate  (cytosol)
   Genes: EKO11_0108 or EKO11_3918 or EKO11_3131

7. Phosphoglycerate kinase, EC 2.7.2.3
   3-Phospho-D-glycerate + ATP <-> 3-Phospho-D-glyceroyl phosphate + ADP  (cytosol)
   Genes: EKO11_0805

8. Glyceraldehyde-3-phosphate dehydrogenase, EC 1.2.1.12, 1.2.1.59
   Glyceraldehyde 3-phosphate + NAD+ + Phosphate <-> 3-Phospho-D-glyceroyl phosphate + H+ + NADH  (cytosol)
   Genes: EKO11_1996

9. Fructose 6-phosphate aldolase, EC 4.1.2
   D-Fructose 6-phosphate <-> Dihydroxyacetone + Glyceraldehyde 3-phosphate  (cytosol)
   Genes: EKO11_3060 or EKO11_4365

10. Fructose-bisphosphate aldolase, EC 4.1.2.13
   D-Fructose 1,6-bisphosphate <-> Dihydroxyacetone phosphate + Glyceraldehyde 3-phosphate  (cytosol)
   Genes: EKO11_1657 or EKO11_2002 or EKO11_0806

11. Triose-phosphate isomerase, EC 5.3.1.1
   Dihydroxyacetone phosphate <-> Glyceraldehyde 3-phosphate  (cytosol)
   Genes: EKO11_4396

12. Glucose-6-phosphate phosphatase, EC 3.1.3.9, 3.1.3.58
   D-Glucose 6-phosphate + H2O -> D-Glucose + Phosphate  (cytosol)
   Genes: EKO11_3063

13. Hexokinase (D-glucose:ATP), EC 2.7.1.1, 2.7.1.2
   ATP + D-Glucose -> ADP + D-Glucose 6-phosphate + H+  (cytosol)
   Genes: EKO11_1330

14. Glucose-6-phosphate isomerase, EC 5.3.1.9
   D-Glucose 6-phosphate <-> D-Fructose 6-phosphate  (cytosol)
   Genes: EKO11_4297

15. Phosphofructokinase, EC 2.7.1.11
   ATP + D-Fructose 6-phosphate -> ADP + D-Fructose 1,6-bisphosphate + H+  (cytosol)
   Genes: EKO11_4399 or EKO11_2053

16. Fructose-bisphosphatase, EC 3.1.3.11
   D-Fructose 1,6-bisphosphate + H2O -> D-Fructose 6-phosphate + Phosphate  (cytosol)
   Genes: glpX or EKO11_4079 or EKO11_0796

17. 1,4-alpha-glucan branching enzyme (glycogen -> bglycogen), EC 2.4.1.18
   Glycogen -> Branching glycogen  (cytosol)
   Genes: EKO11_0309

18. Glycogen phosphorylase, EC 2.4.1.1
   Branching glycogen + Phosphate -> D-Glucose 1-phosphate  (cytosol)
   Genes: malP or EKO11_0313

19. Glucose-1-phosphate adenylyltransferase, EC 2.7.7.27
   ATP + D-Glucose 1-phosphate + H+ -> ADPglucose + Diphosphate  (cytosol)
   Genes: EKO11_0311

20. Glycogen synthase (ADPGlc), EC 2.4.1.21
   ADPglucose -> ADP + Glycogen + H+  (cytosol)
   Genes: EKO11_0312

21. Glycogen phosphorylase
   Glycogen + Phosphate -> D-Glucose 1-phosphate  (cytosol)
   Genes: EKO11_0313 or malP

22. Glycogen debranching enzyme (bglycogen -> glycogen), EC 2.4.1.18
   Branching glycogen -> Glycogen  (cytosol)
   Genes: EKO11_0310